Curated chemical-gene interactions, Comparative Toxicogenomics Database
Organism: Homo sapiens

The compound results in decreased activity of protein:
- SLC22A11, SLC22A2, SLC22A6, SLC22A7, SLC22A9 (PMID 12388633)
- AKR1C1, AKR1C2, AKR1C3 (PMID 19010312)
- PTGS1, PTGS2 (PMID 17164136)
- ABCB11 (PMID 24014644)
- REN (PMID 2203262)
- UGT1A1 (PMID 15593333)

The compound results in increased expression of mRNA:
- GCLC, GCLM (PMID 11909699)
- TMPRSS2 (PMID 32808185)

The compound affects the expression of mRNA:
- ABCB1 (PMID 18581209)
- HLA-DMB (PMID 25811541)

The compound affects the activity of protein:
- ABCG2 (PMID 18581209)
- CYP4A11 (PMID 37499995)

The compound affects the expression of protein:
- ABCG2 (PMID 18581209)

The compound results in decreased expression of mRNA:
- ACE2 (PMID 32808185)

The compound binds to protein:
- ALB (PMID 22178666)

The compound results in increased expression of protein:
- NGFR (PMID 17409433)

The compound results in increased expression of:
- PTGS2 (PMID 11840453)

Interactions in context:
- the compound inhibits the reaction [ABCB11 protein results in increased transport of Taurocholic Acid] (PMID 24014644)
- [the compound binds to Cobalt] which binds to ALB protein (PMID 22178666)
- the compound inhibits the reaction [TNF protein results in increased expression of CCND1 protein] (PMID 15489888)
- Amiodarone promotes the reaction [CYP2C9 protein affects the metabolism of the compound] (PMID 16081671)
- Benzbromarone promotes the reaction [CYP2C9 protein affects the metabolism of the compound] (PMID 16081671)
- CYP2C9 gene polymorphism affects the metabolism of the compound (PMID 11901091)
- CYP2C9 protein affects the metabolism of the compound (PMID 16081671)
- CYP2C9 protein polymorphism results in decreased methylation of the compound (PMID 15130760)
- CYP2C9 protein results in decreased methylation of the compound (PMID 15130760)
- CYP2C9 protein results in increased metabolism of the compound (PMID 11901091, 12464242, 17681167)
- Dapsone promotes the reaction [CYP2C9 protein polymorphism results in decreased methylation of the compound] (PMID 15130760)
- Dapsone promotes the reaction [CYP2C9 protein results in decreased methylation of the compound] (PMID 15130760)
- the compound inhibits the reaction [IL1B protein results in increased activity of PTGS2 protein] (PMID 15705740)
- the compound promotes the reaction [Aspirin inhibits the reaction [[lipopolysaccharide, Escherichia coli O111 B4 co-treated with IL1B protein] results in increased abundance of Dinoprostone]] (PMID 14762100)
- the compound promotes the reaction [nitroaspirin inhibits the reaction [[lipopolysaccharide, Escherichia coli O111 B4 co-treated with IL1B protein] results in increased abundance of Dinoprostone]] (PMID 14762100)
- tert-Butylhydroperoxide inhibits the reaction [the compound inhibits the reaction [IL1B protein results in increased activity of PTGS2 protein]] (PMID 15705740)
- [Hydrogen Peroxide results in increased activity of MPO protein] which results in increased oxidation of and results in increased susceptibility to the compound (PMID 28754375)
- the compound inhibits the reaction [TNF protein results in increased activity of NFKB1 protein] (PMID 15489888)
- the compound inhibits the reaction [TNF protein results in increased activity of [NFKB1 protein binds to RELA protein]] (PMID 15489888)
- the compound inhibits the reaction [TNF protein results in increased expression of PTGS2 protein] (PMID 15489888)
- the compound inhibits the reaction [TNF protein results in increased activity of RELA protein] (PMID 15489888)
- the compound promotes the reaction [SLCO2A1 protein results in increased transport of Dinoprostone] (PMID 19843975)
- UGT1A1 protein results in increased glucuronidation of the compound (PMID 15843492)
- UGT1A10 protein results in increased glucuronidation of the compound (PMID 15535975)
- UGT1A3 protein results in increased glucuronidation of the compound (PMID 15535975, 15843492)
- UGT1A6 protein results in increased glucuronidation of the compound (PMID 15843492)
- UGT1A9 protein results in increased glucuronidation of the compound (PMID 15535975)
- UGT2B4 protein results in increased glucuronidation of the compound (PMID 15843492)
- the compound inhibits the reaction [UGT2B7 protein results in increased chemical synthesis of aldosterone 18-glucuronide] (PMID 19740398)
- the compound inhibits the reaction [UGT2B7 protein results in increased glucuronidation of Aldosterone] (PMID 19740398)
- UGT2B7 protein alternative form results in increased glucuronidation of the compound (PMID 8423545)
- UGT2B7 protein results in increased glucuronidation of the compound (PMID 15535975, 15843492, 8517101)

Effects on cell and tissue processes:
- the compound results in increased apoptotic process, in Prostate, Cell Line, Tumor (PMID 12357301)
- the compound results in decreased cell chemotaxis, in Monocytes (PMID 6853143)
- the compound affects cell cycle, in Prostate, Cell Line, Tumor (PMID 12357301)
- the compound results in decreased glomerular filtration, in Kidney Glomerulus (PMID 2203262)
- the compound inhibits the reaction [Aspirin results in increased lipoxin A4 biosynthetic process], in Neutrophils, Human Umbilical Vein Endothelial Cells, Cells, Cultured (PMID 14762100)
- the compound inhibits the reaction [nitroaspirin results in increased lipoxin A4 biosynthetic process], in Neutrophils, Human Umbilical Vein Endothelial Cells, Cells, Cultured (PMID 14762100)
- [Hydrogen Peroxide results in increased susceptibility to the compound] which results in decreased positive regulation of ATP biosynthetic process, in HL-60 Cells (PMID 28754375)
- the compound results in increased positive regulation of cell death, in HL-60 Cells (PMID 28754375)
- the compound inhibits the reaction [Aspirin inhibits the reaction [[lipopolysaccharide, Escherichia coli O111 B4 co-treated with IL1B protein] results in increased positive regulation of leukocyte adhesion to vascular endothelial cell]], in Neutrophils, Human Umbilical Vein Endothelial Cells, Cells, Cultured (PMID 14762100)
- the compound inhibits the reaction [nitroaspirin inhibits the reaction [[lipopolysaccharide, Escherichia coli O111 B4 co-treated with IL1B protein] results in increased positive regulation of leukocyte adhesion to vascular endothelial cell]], in Neutrophils, Human Umbilical Vein Endothelial Cells, Cells, Cultured (PMID 14762100)
- the compound inhibits the reaction [Hydrochlorothiazide results in decreased regulation of blood pressure], in Cardiovascular System (PMID 8227469)
- the compound results in increased regulation of blood pressure, in Blood Vessels (PMID 12152004)
- the compound results in decreased renal sodium excretion, in Urine (PMID 12152004)

Compound: Naproxen (MeSH D009288)
